Anisodamine (cpd07728) in ModelSEED biochemistry

formula C17H24NO4, charge 1, mass 305.0; SMILES C[NH+]1C2C[C@H](OC(=O)[C@@H](CO)c3ccccc3)CC1[C@@H](O)C2; InChIKey WTQYWNWRJNXDEG-ABSNHQIMSA-O

Synonyms: 6-Hydroxyhyoscyamine

KEGG C10842

Formed in:
- O2 + 2-Oxoglutarate + Daturine => CO2 + Succinate + Anisodamine (rxn15429, EC 1.14.11.11)
Consumed in:
- O2 + 2-Oxoglutarate + Anisodamine => H2O + CO2 + Succinate + H+ + Scopolamine (rxn15422, EC 1.14.11.14)